Regulon: Rex regulon
Organism: Janibacter sp. HTCC2649
Source: RegPrecise 3
Regulator type: Transcription factor
Regulation mode: repressor
Size: 27 genes in 3 operons
Method: comparative genomics reconstruction; positions are relative to the first gene's start codon
Biological process: Energy metabolism
Effector: NADH
Regulator family: Rex
Regulator locus tag: JNB_09294
Regulog: Rex - Micrococcineae

Regulated operons:
Operon nuoA-nuoB-nuoC-nuoD-nuoE-nuoF-nuoG-nuoH-nuoI-nuoJ-nuoK-nuoL-nuoM-nuoN
  Site: TCGTGAAGACTTTCACAA at -216 (score 5.9)
  nuoA (JNB_09029): NADH ubiquinone oxidoreductase chain A (EC 1.6.5.3)
  nuoB (JNB_09024): NADH-ubiquinone oxidoreductase chain B (EC 1.6.5.3)
  nuoC (JNB_09019): NADH-ubiquinone oxidoreductase chain C (EC 1.6.5.3)
  nuoD (JNB_09014): NADH-ubiquinone oxidoreductase chain D (EC 1.6.5.3)
  nuoE (JNB_09009): NADH-ubiquinone oxidoreductase chain E (EC 1.6.5.3)
  nuoF (JNB_09004): NADH-ubiquinone oxidoreductase chain F (EC 1.6.5.3)
  nuoG (JNB_08999): NADH-ubiquinone oxidoreductase chain G (EC 1.6.5.3)
  nuoH (JNB_08994): NADH-ubiquinone oxidoreductase chain H (EC 1.6.5.3)
  nuoI (JNB_08989): NADH-ubiquinone oxidoreductase chain I (EC 1.6.5.3)
  nuoJ (JNB_08984): NADH-ubiquinone oxidoreductase chain J (EC 1.6.5.3)
  nuoK (JNB_08979): NADH-ubiquinone oxidoreductase chain K (EC 1.6.5.3)
  nuoL (JNB_08974): NADH-ubiquinone oxidoreductase chain L (EC 1.6.5.3)
  nuoM (JNB_08969): NADH-ubiquinone oxidoreductase chain M (EC 1.6.5.3)
  nuoN (JNB_08964): NADH-ubiquinone oxidoreductase chain N (EC 1.6.5.3)
Operon rex-hemA-hemD-hemB
  Site: TTGTGCATCGCTTCACAA at -72 (score 5)
  rex (JNB_09294): Redox-sensitive transcriptional regulator Rex
  hemA (JNB_09289): Glutamyl-tRNA reductase (EC 1.2.1.70)
  hemD (JNB_09279): Uroporphyrinogen-III methyltransferase (EC 2.1.1.107) / Uroporphyrinogen-III synthase (EC 4.2.1.75)
  hemB (JNB_09274): Porphobilinogen synthase (EC 4.2.1.24)
Operon atpI-atpB-atpE-atpF-atpH-atpA-atpG-atpD-atpC
  Site: TTGTGATAGTTTTCACAA at -49 (score 5.9)
  atpI (JNB_07044): ATP synthase protein I
  atpB (JNB_07039): ATP synthase A chain (EC 3.6.3.14)
  atpE (JNB_07034): ATP synthase C chain (EC 3.6.3.14)
  atpF (JNB_07029): ATP synthase B chain (EC 3.6.3.14)
  atpH (JNB_07024): ATP synthase delta chain (EC 3.6.3.14)
  atpA (JNB_07019): ATP synthase alpha chain (EC 3.6.3.14)
  atpG (JNB_07014): ATP synthase gamma chain (EC 3.6.3.14)
  atpD (JNB_07009): ATP synthase beta chain (EC 3.6.3.14)
  atpC (JNB_07004): ATP synthase epsilon chain (EC 3.6.3.14)
